Ox-Ubiquinone-8-Oxidoreductases (cpd27736) in ModelSEED biochemistry

MetaCyc Ox-Ubiquinone-8-Oxidoreductases

Formed in:
- Cytochromes-B + Red-Ubiquinol-8-Oxidoreductases <=> Cytochromes-B-Reduced + Ox-Ubiquinone-8-Oxidoreductases (rxn27402)
Consumed in:
- FeS-Proteins-Reduced + Ox-Ubiquinone-8-Oxidoreductases <=> FeS-Proteins + Red-Ubiquinol-8-Oxidoreductases (rxn27854)